Curated chemical-gene interactions, Comparative Toxicogenomics Database
Organism: Homo sapiens

The compound results in increased activity of protein:
- MAPK1, MAPK3 (PMID 19201774)

The compound results in increased expression of protein:
- CCL2 (PMID 15302794)

The compound results in increased expression of mRNA:
- PPARGC1A (PMID 23056435)

Interactions in context:
- ACE inhibits the reaction [Cocaine affects the abundance of the compound] (PMID 14738173)
- IL1A protein results in increased abundance of the compound (PMID 21513769)
- 5,5-dimethyl-3-(3-fluorophenyl)-4-(4-methylsulfonyl)phenyl-2(5H)-furanone inhibits the reaction [PDGFA results in increased abundance of the compound] (PMID 19201774)
- Celecoxib inhibits the reaction [PDGFA results in increased abundance of the compound] (PMID 19201774)
- Ibuprofen inhibits the reaction [PDGFA results in increased abundance of the compound] (PMID 19201774)
- N-(2-cyclohexyloxy-4-nitrophenyl)methanesulfonamide inhibits the reaction [PDGFA results in increased abundance of the compound] (PMID 19201774)
- PDGFA results in increased abundance of the compound (PMID 19201774)

Effects on cell and tissue processes:
- the compound inhibits the reaction [cobaltous chloride results in increased cell population proliferation], in Pulmonary Artery, Muscle, Smooth, Cells, Cultured (PMID 24337227)
- the compound results in increased cell population proliferation, in Hepatic Stellate Cells (PMID 19201774)
- [Ribavirin affects prostaglandin metabolic process] which results in decreased abundance of the compound, in Lung, Cell Line, Tumor (PMID 36529159)
- [Acrolein affects prostaglandin secretion] which results in increased secretion of the compound, in Human Umbilical Vein Endothelial Cells (PMID 31634544)
- the compound results in decreased regulation of blood pressure, in Cardiovascular System (PMID 3907315)
- the compound results in decreased regulation of blood pressure, in Pulmonary Artery (PMID 1521438)
- the compound results in increased regulation of heart contraction, in Cardiovascular System (PMID 15189931)
- the compound results in increased vasodilation, in Lung, Blood Vessels (PMID 12354470, 1521438)

Compound: Epoprostenol (MeSH D011464)
